Reaction: Pail345p hs 18 1 20 4 + H2O = Pail45p hs 18 1 20 4 + phosphate
Not balanced or not checked.

The same reaction in each source database:
- BiGG: Phosphate + Pail45p hs 18 1 20 4[c] = H2O H2O + Pail345p hs 18 1 20 4[c]

Names: PI345P3P 18 1 20 4

Source identifiers: BiGG PI345P3P_18_1_20_4
MetaNetX MNXR102673
